An enzyme

Reaction
  2-[(L-alanin-3-ylcarbamoyl)methyl]-2-hydroxybutanedioate = 2-[(2-aminoethylcarbamoyl)methyl]-2-hydroxybutanedioate + CO2

Reactions in KEGG
  2-[(L-Alanin-3-ylcarbamoyl)methyl]-2-hydroxybutanedioate <=> 2-[(2-Aminoethylcarbamoyl)methyl]-2-hydroxybutanedioate + CO2 (R12309)

Substrates
  2-[(L-alanin-3-ylcarbamoyl)methyl]-2-hydroxybutanedioate

Products
  2-[(2-aminoethylcarbamoyl)methyl]-2-hydroxybutanedioate; CO2

Pathways
  Biosynthesis of various other secondary metabolites (map00997)
  Metabolic pathways (map01100)
  Biosynthesis of secondary metabolites (map01110)

The enzyme described above: 2-[(L-alanin-3-ylcarbamoyl)methyl]-2-hydroxybutanedioate decarboxylase
EC 4.1.1.117
Class: Lyases > Carbon-carbon lyases > Carboxy-lyases
Systematic name: 2-[(L-alanin-3-ylcarbamoyl)methyl]-2-hydroxybutanedioate carboxy-lyase (2-[(2-aminoethylcarbamoyl)methyl]-2-hydroxybutanedioate-forming)
Also called: sbnH (gene name)

Comment
  The enzyme, characterized from the bacterium Staphylococcus aureus, participates in the biosynthesis of the siderophore staphyloferrin B.

Orthologs
  2-[(L-alanin-3-ylcarbamoyl)methyl]-2-hydroxybutanedioate decarboxylase (sbnH, K23373)

History
  EC 4.1.1.117 created 2019

References
  Cheung J et al. Molecular characterization of staphyloferrin B biosynthesis in Staphylococcus aureus. Mol Microbiol 74:594-608 (2009) PMID:19775248
